Th9 Cell
Rostock disease maps (immune cells, liver, lysosome). Organism: Homo sapiens.

Interactions:
1. tgfbr1:tgfbr2 (TGFBR2) [Th9 cell] + TGF => tgfbr1:tgfbr2 (TGFBR2:TGF) [Th9 cell] (association)
2. SMAD2:SMAD3 [Th9 cell] => SMAD2 {phosphorylated}:SMAD3 {phosphorylated} [Th9 cell] (catalysed by tgfbr1:tgfbr2 (TGFBR2:TGF) [Th9 cell]; PMID 27858144, 32258028)
3. SPI1 mRNA [Th9 cell nucleus] => SPI1 (translation; catalysed by tgfbr1:tgfbr2 (TGFBR2:TGF) [Th9 cell]; PMID 27858144)
4. SMAD4 [Th9 cell] + SMAD2 {phosphorylated}:SMAD3 {phosphorylated} [Th9 cell] => SMAD4:SMAD2 {phosphorylated}:SMAD3 {phosphorylated} [Th9 cell] (association; PMID 32258028)
5. IL9 mRNA [Th9 cell nucleus] => IL9 [Th9 cell] (translation; catalysed by GATA3 or SPI1 or IRF4 or SMAD4:SMAD2 {phosphorylated}:SMAD3 {phosphorylated} [Th9 cell], STAT5 {active} [Th9 cell]; PMID 27837254)
6. IL9 [Th9 cell] => IL9 (transport)
7. IL9 activates b cell response (PMID 15128795)
8. th9 proteins (GATA3:SPI1:IRF4:BATF) {Family} [Th9 cell] activates th9 response [Th9 cell]
9. IL4 + IL4R [Th9 cell] => IL4:IL4R [Th9 cell] (association)
10. IL4:IL4R [Th9 cell] => th9 il4r signaling via jak-stat [Th9 cell] (STAT6 is a member of the signal transducer and activator of transcription family of proteins that is activated by tyrosine phosphorylation in response to IL-4.; PMID 24215739)
11. STAT6 [Th9 cell] => STAT6 [Th9 cell] (catalysed by th9 il4r signaling via jak-stat [Th9 cell])
12. GATA3 mRNA [Th9 cell nucleus] => GATA3 (translation; catalysed by STAT6 [Th9 cell])
13. BATF mRNA [Th9 cell nucleus] => BATF (translation; catalysed by STAT6 [Th9 cell]; PMID 27858144)
14. IRF4 mRNA [Th9 cell nucleus] => IRF4 (translation; catalysed by STAT6 [Th9 cell]; PMID 27858144)
15. BATF activates IL9
16. SPI1 gene [Th9 cell nucleus] => SPI1 mRNA [Th9 cell nucleus] (transcription)
17. GATA3 gene [Th9 cell nucleus] => GATA3 mRNA [Th9 cell nucleus] (transcription)
18. IL4 [Th2 cell] => IL4 (transport)
19. BATF gene [Th9 cell nucleus] => BATF mRNA [Th9 cell nucleus] (transcription)
20. IRF4 gene [Th9 cell nucleus] => IRF4 mRNA [Th9 cell nucleus] (transcription)
21. IL2RA [Th9 cell] + IL2 => IL2RA:IL2RB:IL2 [Th9 cell] (association)
22. STAT5 {active} [Th9 cell] => STAT5 {active} [Th9 cell] (catalysed by IL2RA:IL2RB:IL2 [Th9 cell]; PMID 27837254)
23. IL9 gene [Th9 cell nucleus] => IL9 mRNA [Th9 cell nucleus] (transcription)
24. IL2 [Th1 cell] => IL2 (transport)

Genes: GATA3, SPI1, IRF4, BATF, IL2RA, IL2RB, TGFBR2, SMAD4, SMAD2, SMAD3, IL4, IL4R, IL2, IL9, STAT6

Outcomes and processes: th9 response, b cell response, th9 il4r signaling via jak-stat